ppp1cbl (ZFIN:ZDB-GENE-030131-6529)
Organism: Danio rerio
Type: Gene Ontology causal activity model

Annotated activities:
- ppp1cbl acts causally upstream of or within convergent extension involved in axis elongation [mutant phenotype: PMID 24040418]
- ppp1cbl has protein heterodimerization activity; input ppp1r12a [physical interaction: PMID 24040418]